Left side:
- 15-cis-phytoene: CHEBI:27787; formula C40H64, charge 0; SMILES CC(C)=CCC/C(C)=C/CC/C(C)=C/CC/C(C)=C/C=C\C=C(/C)CC/C=C(\C)CC/C=C(\C)CCC=C(C)C
- A [hydrogen acceptor]: CHEBI:13193; formula R, charge 0; SMILES *
Right side:
- all-trans-phytofluene: CHEBI:28129; formula C40H62, charge 0; SMILES CC(C)=CCC/C(C)=C/CC/C(C)=C/C=C/C(C)=C/C=C/C=C(\C)CC/C=C(\C)CC/C=C(\C)CCC=C(C)C
- AH2 [hydrogen donor]: CHEBI:17499; formula H2R, charge 0; SMILES [H]*[H]
Reaction SMILES (left to right): CC(C)=CCC/C(C)=C/CC/C(C)=C/CC/C(C)=C/C=C\C=C(/C)CC/C=C(\C)CC/C=C(\C)CCC=C(C)C.*>>CC(C)=CCC/C(C)=C/CC/C(C)=C/C=C/C(C)=C/C=C/C=C(\C)CC/C=C(\C)CC/C=C(\C)CCC=C(C)C.[H]*[H]
Status: approved, chemically balanced.

Enzymes curated in Swiss-Prot (3 proteins, 3 organisms):
- Fusarium fujikuroi (Bakanae and foot rot disease fungus) (Gibberella fujikuroi): carB, Phytoene desaturase (Q8X0Z0; physiological direction left-to-right; experimental; PMID:19645721)
- Gibberella fujikuroi (strain CBS 195.34 / IMI 58289 / NRRL A-6831) (Bakanae and foot rot disease fungus) (Fusarium fujikuroi): carB, Phytoene desaturase (S0EPU6; physiological direction left-to-right; experimental; PMID:19645721)
- Neurospora crassa (strain ATCC 24698 / 74-OR23-1A / CBS 708.71 / DSM 1257 / FGSC 987): al-1, Phytoene desaturase (P21334; physiological direction left-to-right; experimental; PMID:11017770)

Literature: PMID:17662111, PMID:8830054, PMID:11017770, PMID:18812228, PMID:11526111, PMID:1400305

These participants make up RHEA:30603: 15-cis-phytoene + A = all-trans-phytofluene + AH2
Cross-references: MetaCyc RXN-8023; KEGG R09692
Comment: RHEA:30603 part of RHEA:30599 RHEA:30603 part of RHEA:30615 RHEA:30603 part of RHEA:30975 RHEA:30603 part of RHEA:15585
